alpha-keto-beta-methylvaleric acid
Danio rerio, Comparative Toxicogenomics Database, MeSH C016211

Effects on cell and tissue processes:
- alpha-keto-beta-methylvaleric acid affects response to cyanide, in Embryo, Nonmammalian (PMID 29879736)
